EC 3.2.2.21: DNA-3-methyladenine glycosylase II

Other names: DNA-3-methyladenine glycosidase II; DNA glycosidase II
Class: Hydrolases (EC 3.-.-.-) > Glycosylases (EC 3.2.-.-) > Hydrolyzing N-glycosyl compounds (EC 3.2.2.-)
Reaction catalysed:
- Hydrolysis of alkylated DNA, releasing 3-methyladenine, 3-methylguanine, 7-methylguanine and 7-methyladenine
Cofactors recorded on its proteins: Zn(2+) (2)

Swiss-Prot proteins (12 in 11 organisms):
- Arabidopsis thaliana (Mouse-ear cress): MAG (Q39147)
- Bacillus subtilis (strain 168): alkA (P37878), yfjP (O31544)
- Encephalitozoon cuniculi (strain GB-M1) (Microsporidian parasite): ECU05_1590 (Q8SQI1)
- Escherichia coli (strain K12): alkA (P04395)
- Homo sapiens (Human): MPG (P29372)
- Mus musculus (Mouse): Mpg (Q04841)
- Mycobacterium tuberculosis (strain ATCC 25618 / H37Rv): alkA (P9WJW3)
- Mycobacterium tuberculosis (strain CDC 1551 / Oshkosh): alkA (P9WJW2)
- Rattus norvegicus (Rat): Mpg (P23571)
- Saccharomyces cerevisiae (strain ATCC 204508 / S288c) (Baker's yeast): MAG1 (P22134)
- Schizosaccharomyces pombe (strain 972 / ATCC 24843) (Fission yeast): mag1 (Q92383)
